ytoI
Bacillus subtilis 168, DBTBS 4.1

Genes
Genes Synonyms Direction Genome position Function COG ID
ytoI
- 2997301..2998620 COG4109K

Operon evidence: Genome analysis; downstream gene is on the opposite strand
Reference: Lapidus A, et al. (1997), Genbank AF008220
Comments: The terminator proposed in the Genbank record lacks a T-stretch.

Promoters

No Data

Terminator

No Data
